Kinetic measurements of one enzymatic reaction
Rhodococcus sp.: amidase (EC 3.5.1.4). Source: Acyl transfer activity of an amidase from Rhodococcus sp. strain R312: formation of a wide range of hydroxamic acids (PMID 9687439).
  forward direction; rate law Ping Pong Bi Bi; recombinant; pH 7, 22 °C; Km(Hydroxylamine) 0.134 M, Km(Isobutyramide) 0.0001 M, concentration(Isobutyramide) 0.1 M, kcat 109 s^-1, concentration(unknown compound) 0.00165 mg/ml, concentration(Hydroxylamine) 0.5 M

Reaction: Hydroxylamine + Isobutyramide <-> NH3 + Isobutyrylhydroxamic acid (SABIO-RK)